Pathway figure: Evolutionary convergence in the biosyntheses of the imidazole moieties of histidine and purines
Paper: Evolutionary convergence in the biosyntheses of the imidazole moieties of histidine and purines. Alberto Vázquez-Salazar, et al. PLoS One. 2018;13(4):e0196349. PMC5919458, F10

Caption: Scheme showing the roles of the imidazole intermediary AICAR in extant metabolism. From the salvage biosynthesis pathway from histidine to the de novo synthesis of purines.
